Merozoite ligands, their erythrocyte receptors

Organism: Plasmodium falciparum 3D7
Source: Malaria Parasite Metabolic Pathways (MPMP)

Proteins in the map:
- AMA1: PF3D7_1133400 (apical membrane antigen 1)
- EBA140: PF3D7_1301600 (erythrocyte binding antigen-140)
- EBA175: PF3D7_0731500 (erythrocyte binding antigen-175)
- EBA181: PF3D7_0102500 (erythrocyte binding antigen-181)
- EBL1: PF3D7_1371600 (erythrocyte binding like protein 1, pseudogene)
- HSP90: PF3D7_0708400 (heat shock protein 90)
- MSP1: PF3D7_0930300 (merozoite surface protein 1)
- MSP6: PF3D7_1035500 (merozoite surface protein 6)
- MSP7: PF3D7_1335100 (merozoite surface protein 7)
- MTRAP: PF3D7_1028700 (merozoite TRAP-like protein)
- PfRh1: PF3D7_0402300 (reticulocyte binding protein homologue 1 normocyte binding protein 1)
- PfRh2a: PF3D7_1335400 (reticulocyte binding protein 2 homologue a)
- PfRh2b: PF3D7_1335300 (reticulocyte binding protein 2 homologue b, ALKBH5)
- PfRH4: PF3D7_0424200 (reticulocyte binding protein homologue 4)
- PfRh5: PF3D7_0424100 (reticulocyte binding protein homologue 5)
- Ripr: PF3D7_0323400 (Rh5 interacting protein)
- RON2: PF3D7_1452000 (rhoptry neck protein 2)
- RON4: PF3D7_1116000 (rhoptry neck protein 4)
- RON5: PF3D7_0817700 (rhoptry neck protein 5)

Category: Cell-Cell Interactions > Invasion
